Causal activity model. Organism: Homo sapiens, Shigella flexneri.

1. ubiquitin protein ligase activity, enabled by ipaH9.8 [PMID 29144452]
   input: GBP1 [PMID 29144452]
   occurs in: host cell cytosol [PMID 29144452]
   part of: protein K48-linked ubiquitination (part of ubiquitin-dependent protein catabolic process (part of symbiont-mediated suppression of host defenses)) [PMID 29144452]
   directly negatively regulates (-) step 2 (GBP1 GTPase activity) [PMID 29144452]
2. GTPase activity, enabled by GBP1 [PMID 29144452]
   occurs in: cytoplasmic vesicle [PMID 29144452]
   part of: cytolysis in another organism (part of non-canonical inflammasome complex assembly (part of defense response to bacterium)) [PMID 31268602]
   directly positively regulates (+) step 3 (GBP1 lipopolysaccharide binding) [PMID 29144452]
3. lipopolysaccharide binding, enabled by GBP1 [PMID 32510692]
   occurs in: cytoplasmic vesicle [PMID 29144452]
   part of: non-canonical inflammasome complex assembly (part of defense response to bacterium) [PMID 32510692]
   provides input for step 4 (CASP4 lipid binding) [PMID 32510692]
4. lipid binding, enabled by CASP4 [PMID 25119034]
   input: lipid A(4-) [PMID 25119034]
   occurs in: cytosol [PMID 23661706]
   part of: non-canonical inflammasome complex assembly (part of defense response to bacterium) [PMID 25119034]
   directly positively regulates (+) step 5 (CASP4 cysteine-type endopeptidase activity) [PMID 25119034]
5. cysteine-type endopeptidase activity, enabled by CASP4 [PMID 26375003]
   input: CASP4 [PMID 34671164]
   occurs in: cytosol [PMID 23661706]
   part of: protein maturation (part of non-canonical inflammasome complex assembly) [PMID 25119034]

Gene products: CASP4, GBP1, ipaH9.8

Model: IpaH9.8 effector protein from S.flexneri ubiquitinate host GBP1, leading to its degradation and inhibition of innate immunity (Human and S.flexneri)